# 1-Organyl-2-lyso-sn-glycero-3-phospholipid
KEGG compound C05217

[Reactions]
2-Acetyl-1-alkyl-sn-glycero-3-phosphocholine + 1-Organyl-2-lyso-sn-glycero-3-phospholipid <=> 1-Radyl-2-acetyl-sn-glycero-3-phospholipid + 1-Organyl-2-lyso-sn-glycero-3-phosphocholine (R04722, EC 2.3.1.149)
